A KEGG ortholog group

[Pathways]
* Cornified envelope formation (map04382)

[Diseases]
* Hereditary sensory and autonomic neuropathy (H00265)
* Epidermolysis bullosa simplex (H00584)

[Functional classification]
* KEGG Orthology (KO) > Brite Hierarchies > Protein families: signaling and cellular processes > Cytoskeleton proteins
* Cytoskeleton proteins > Eukaryotic cytoskeleton proteins > Intermediate filaments > Intermediate filament-binding proteins

The ortholog described above: dystonin
KEGG ortholog K10382
Symbol: DST

[Genes in model organisms]
* Homo sapiens (human): DST
* Mus musculus (house mouse): Dst
* Drosophila melanogaster (fruit fly): shot
* Rattus norvegicus (rat): Dst
* Danio rerio (zebrafish): dst

[References]
* Yang Y et al. Integrators of the cytoskeleton that stabilize microtubules. Cell 98:229-38 (1999) doi:10.1016/S0092-8674(00)81017-X
